Source: MetaCyc pathway diagram

Processes:
1. nitrate + 2 H+ + MQH2 [plasma membrane] => 2 H+ [outer membrane-bounded periplasmic space] + nitrite + MQ [plasma membrane] + H2O
   catalysed by: NRA (NarH, NarI, NarG) (needs or is activated by a [3Fe-4S] iron-sulfur cluster [plasma membrane], bis(guanylyl molybdopterin cofactor) [plasma membrane], a [4Fe-4S] iron-sulfur cluster [plasma membrane]) (inhibited by hydrogen cyanide [plasma membrane], 2-n-heptyl-4-hydroxyquinoline-N-oxide [plasma membrane], stigmatellin [plasma membrane], azide [plasma membrane]); NRZ (NarY, NarZ, NarV) (needs or is activated by an iron-sulfur cluster [plasma membrane], bis(guanylyl molybdopterin cofactor) [plasma membrane]) (inhibited by potassium cyanide [plasma membrane], azide [plasma membrane], 2-n-heptyl-4-hydroxyquinoline-N-oxide [plasma membrane], p-chloromercuribenzoate [plasma membrane])
2. NADH + MQ [plasma membrane] + 5 H+ => MQH2 [plasma membrane] + 4 H+ [outer membrane-bounded periplasmic space] + NAD+
   catalysed by: NDH-1 (NuoL, NuoK, NuoH, NuoG, NuoF, NuoJ, NuoB, NuoM, NuoI, NuoC, NuoN, NuoA, NuoE)

This is the pathway nitrate reduction VIII (dissimilatory)

Identifier: PWY0-1352
